Deposition of Ionizing Energy leads to Altered, Meiotic chromosome dynamics
Key event relationship 2392, AOP-Wiki
Upstream event: Deposition of Ionizing Energy
Downstream event: Altered, Meiotic chromosome dynamics

Part of:
- Deposition of ionizing energy leads to population decline via impaired meiosis (AOP 396)